An enzyme

Reaction:
3-sulfino-L-alanine = hypotaurine + CO2

Reactions in KEGG:
L-Cysteate <=> Taurine + CO2 (R01682)
3-Sulfino-L-alanine <=> Hypotaurine + CO2 (R02466)

Substrates:
3-sulfino-L-alanine

Products:
hypotaurine; CO2

Pathways:
Taurine and hypotaurine metabolism (map00430)
Metabolic pathways (map01100)

Name of this enzyme: sulfinoalanine decarboxylase
EC 4.1.1.29
Class: Lyases > Carbon-carbon lyases > Carboxy-lyases
Systematic name: 3-sulfino-L-alanine carboxy-lyase (hypotaurine-forming)
Also called: cysteine-sulfinate decarboxylase; L-cysteinesulfinic acid decarboxylase; cysteine-sulfinate decarboxylase; CADCase/CSADCase; CSAD; cysteic decarboxylase; cysteinesulfinic acid decarboxylase; cysteinesulfinate decarboxylase; sulfoalanine decarboxylase; 3-sulfino-L-alanine carboxy-lyase

Comment:
A pyridoxal-phosphate protein. Also acts on L-cysteate. The 1992 edition of the Enzyme List erroneously gave the name sulfoalanine decarboxylase to this enzyme.

Orthologs:
sulfinoalanine decarboxylase (CSAD, K01594): human CSAD
sulfinoalanine decarboxylase / aspartate 1-decarboxylase (GADL1, CSAD, K18966): human GADL1, CSAD

History:
EC 4.1.1.29 created 1961, deleted 1972, reinstated 1976, modified 1983, modified 1999

References:
Guion-Rain M-C et al. Rat liver cysteine sulfinate decarboxylase: purification, new appraisal of the molecular weight and determination of catalytic properties. Biochim Biophys Acta 384:265-76 (1975) PMID:236774
JACOBSEN JG et al. PROPERTIES AND DISTRIBUTION OF MAMMALIAN L-CYSTEINE SULFINATE CARBOXY-LYASES. Biochim Biophys Acta 85:103-16 (1964) PMID:14159288
